D-Iditol (cpd01057) in ModelSEED biochemistry

formula C6H14O6, charge 0, mass 182.0; SMILES OC[C@@H](O)[C@H](O)[C@@H](O)[C@H](O)CO; InChIKey FBPFZTCFMRRESA-ZXXMMSQZSA-N

Synonyms: (2R,3S,4S,5R)-hexane-1,2,3,4,5,6-hexol; D-Idit

KEGG C01489; MetaCyc CPD-357; ChEBI 17459

Formed in:
- D-Iditol [outside] <=> D-Iditol [inside] (rxn29408)
- H+ [outside] + D-Iditol [outside] <=> H+ [inside] + D-Iditol [inside] (rxn29580)
- H2O [inside] + ATP [inside] + D-Iditol [outside] => ADP [inside] + Phosphate [inside] + H+ [inside] + D-Iditol [inside] (rxn29749)
Consumed in:
- NAD + D-Iditol <=> NADH + H+ + D-Sorbose (rxn02073, EC 1.1.1.15)
- NAD + D-Iditol <=> NADH + H+ + Sorbose (rxn19371, EC 1.1.1.15)